CYP7B1, cytochrome P450, family 7, subfamily B, polypeptide 1 (Homo sapiens)
============================================================

Lipid-related gene in the LIPID MAPS Proteome Database (LMP000599). Gene ID 9420. UniProt O75881.

Synonyms: CBAS3; CP7B; SPG5A
Alternate names: 25-hydroxycholesterol 7-alpha-hydroxylase; cytochrome P450 7B1; oxysterol 7alpha-hydroxylase; oxysterol 7-alpha-hydroxylase; cytochrome P450, subfamily VIIB (oxysterol 7 alpha-hydroxylase), polypeptide 1
Map Location: 8q21.3
EC Number: 1.14.13.100
Summary: This gene encodes a member of the cytochrome P450 superfamily of enzymes. The cytochrome P450 proteins are monooxygenases which catalyze many reactions involved in drug metabolism and synthesis of cholesterol, steroids and other lipids. This endoplasmic reticulum membrane protein catalyzes the first reaction in the cholesterol catabolic pathway of extrahepatic tissues, which converts cholesterol to bile acids. This enzyme likely plays a minor role in total bile acid synthesis, but may also be involved in the development of atherosclerosis, neurosteroid metabolism and sex hormone synthesis. [provided by RefSeq, Jul 2008]
Catalytic Activity: (25R)-cholest-5-ene-3-beta,26-diol + NADPH + O(2) = (25R)-cholest-5-ene-3-beta,7-alpha,26-triol + NADP(+) + H(2)O.
Catalytic Activity: Cholest-5-ene-3-beta,25-diol + NADPH + O(2) = cholest-5-ene-3-beta,7-alpha,25-triol + NADP(+) + H(2)O.
Cofactor: Name=heme; Xref=ChEBI
Disease: Congenital bile acid synthesis defect 3 (CBAS3) [MIM
Disease: Spastic paraplegia 5A, autosomal recessive (SPG5A) [MIM
Pathway: Lipid metabolism; bile acid biosynthesis.
Similarity: Belongs to the cytochrome P450 family.
Subcellular Location: Endoplasmic reticulum membrane; Peripheral membrane protein. Microsome membrane; Peripheral membrane protein.
Tissue Specificity: Brain, testis, ovary, prostate, liver, colon, kidney, and small intestine.
KEGG pathways: Primary bile acid biosynthesis; Steroid hormone biosynthesis
Reactome pathways: Synthesis of bile acids and bile salts via 27-hydroxycholesterol
GO function: 25-hydroxycholesterol 7alpha-hydroxylase activity (IEA); heme binding (IEA); iron ion binding (IEA); oxysterol 7-alpha-hydroxylase activity (TAS)
GO process: bile acid biosynthetic process (TAS); bile acid metabolic process (TAS); cell death (IEA); cholesterol metabolic process (IEA); negative regulation of intracellular estrogen receptor signaling pathway (IEA); positive regulation of epithelial cell proliferation (IEA); prostate gland epithelium morphogenesis (IEA); small molecule metabolic process (TAS); sterol metabolic process (TAS); xenobiotic metabolic process (TAS)
GO component: endoplasmic reticulum membrane (TAS)
Domains: Cytochrome P450; Cytochrome P450, E-class, group IV; Cytochrome P450, cholesterol 7-alpha-monooxygenase-type